The Uncharacterized Protein of ~110 aas and 1 TMS (UF-1) Family (TC 9.B.431)
============================================================

Transporter Classification Database family. Class 9: Incompletely Characterized Transport Systems; subclass 9.B: Putative transport proteins. 6 transport systems.

9.B.431.1.1  Gasdermin-D, gasdermin D, inflammasome, autoinhibition.5A, partial, of 124 aas and 1 TMS.
Example: Gasdermin D of Siphoviridae sp.
Protein: DAN24426.1 - TPA: Gasdermin-D, gasdermin D, inflammasome, autoinhibition.5A, partial - Siphoviridae sp. - 1 TMS

9.B.431.1.2  Uncharacterized protein of 113 aas and 1 TMS.
Example: UP of Myoviridae sp. (Human Metagenome)
Protein: DAH10956.1 - TPA: hypothetical protein - Myoviridae sp. - 2 TMS

9.B.431.1.3  Uncharacterized protein of 108 aas and 1 TMS.
Example: UP of Euryarchaeota archaeon
Protein: OUV26610.1 - hypothetical protein CBC57_01905 - Euryarchaeota archaeon TMED97 - 1 TMS

9.B.431.1.4  Uncharacterized protein of 110 aas and 1 TMS
Example: UP of Burkholderia phage Maja
Protein: QOV06265.1 - hypothetical protein CPT_Maja_045 - Burkholderia phage Maja - 1 TMS

9.B.431.1.5  Unharacterized protein of 111 aas and 1 TMS.
Example: UP of Planctomycetes bacterium (freshwater metagenome)
Protein: NDG64041.1 - hypothetical protein EBY29_11355 - Planctomycetes bacterium - 1 TMS

9.B.431.1.6  Uncharacterized protein of 120 aas and 1 TMS.
Example: UP of Rhodobacter phage RcSimone-Hastad
Protein: QXN72357.1 - hypothetical protein RCSIMONEHASTD_28 - Rhodobacter phage RcSimone-Hastad - 1 TMS